yqjWX
Bacillus subtilis 168, DBTBS 4.1

Genes
Genes Synonyms Direction Genome position Function COG ID
yqjW
- 2464562..2465800 COG0389L
yqjX
- 2464227..2464565

 

Operon evidence: Genome analysis
Reference:

Promoters

Binding factor Regulation Location Absolute position Binding seq.(cis-element) Experimental evidence
LexA Negative ND 2465838..2465861 TAAAACGAACATACTTTCGCATAT Au N, et al. (2005): GS AR DB
LexA Negative ND 2465810..2465833 AAAAGCGAACATAAGTTCTTTTTA Au N, et al. (2005): GS AR DB

Terminator

No Data
